Organism: Homo sapiens

Regulation collected from pathway and interaction resources:
1. E2F1 (Transcription factor E2F1) activates [this gene product] [SPIKE; PMID 17001603, 19541929]
2. MYC (Myc proto-oncogene protein) activates [this gene product] [SPIKE; PMID 17093053]
3. UBQLN2 (Ubiquilin-2) activates [this gene product] [SIGNOR; PMID 25616961]
4. FOXP3 (Forkhead box protein P3) regulates transcription of [this gene product] [HTRIdb; PMID 20554955]
5. hsa-miR-200b-3p targets the mRNA of [this gene product] [miRTarBase; PMID 23708087]
6. hsa-miR-494-3p targets the mRNA of [this gene product] [miRTarBase; PMID 24823364]
7. Binding partners, no direction known: TOP1 [HINT, SPIKE; PMID 15848144, 35271311, 17145710]

Intercellular roles and location: intracellular

Target: HNRNPA3
Identifier: P51991
Protein name: Heterogeneous nuclear ribonucleoprotein A3